MNXR117508: tRNA (guanine(10)-N(2))-dimethyltransferase

Reaction: 2 S-adenosyl-L-homocysteine + 2 H(+) + an N2-dimethylguanine10 in tRNA = 2 S-adenosyl-L-methionine + a guanine10 in tRNA
Mass and charge balanced.
EC numbers: 2.1.1.213 (tRNA (guanine(10)-N(2))-dimethyltransferase)

The same reaction in each source database:
- MetaCyc RXN-12373: 2 S-adenosyl-L-methionine + a guanine10 in tRNA => an N2-dimethylguanine10 in tRNA + 2 S-adenosyl-L-homocysteine + 2 H+
